Pathway figure: A simplified representation of the one-carbon metabolism pathway
Paper: Associations between Intake of Folate, Methionine, and Vitamins B-12, B-6 and Prostate Cancer Risk in American Veterans. Adriana C. Vidal, et al. J Cancer Epidemiol. 2012;2012:957467. PMC3423941, Figure 1
Possible Homo sapiens genes, matched automatically to the figure's text: PAQR7, MTHFR
